Type: protein
Organism: Homo sapiens

Targets:
- [this protein] up-regulates CREB3L1 by cleavage. PMID 16417584
- [this protein] up-regulates the activity of SREBF1 by cleavage. PMID 10419520
- [this protein] up-regulates the activity of SREBF2 by cleavage. PMID 10419520

Regulator: MBTPS2
Identifier: O43462
Protein name: Membrane-bound transcription factor site-2 protease